SULT2B1: pathway-derived functional interactions
Reactome functional interaction network. Organism: Homo sapiens.

SULT2B1 is acted on by [expression control] CTCF, JUN.